SynGO synapse annotation of Plat
GO-CAM causal activity model. Organism: Rattus norvegicus.
Rationale: 25/11/2017 eg Evidence for activity-dependent release is provided by the study by Lochner et al. (2005) PMID 16555239. Accordingly the site of action is supposedly the synaptic cleft or the perisynaptic space. Experimental description: Low density primary cultures of dissociated neurons fromembryonic day 18 rat hippocampi were prepared essentiallyas described previously (Banker and Goslin, 1998)" 26/11/2017 Pim - Overexpressed eGFP-tPA is of rat species; "The rat tPA gene used in these con-structs contained t...."
Gene products: Plat

Annotated activities:
1. activity of Plat [cell-based assay, over expression analysis, wide-field fluorescence microscopy: PMID 16555239]
   occurs in: perisynaptic space (part of glutamatergic synapse (part of hippocampal formation)) [PMID 16555239]